methylatropine
organism not stated, Comparative Toxicogenomics Database, MeSH C006649

Interactions in context:
- methylatropine inhibits the reaction [TRH protein results in decreased susceptibility to Pentobarbital] (PMID 6778968)
